Organism: Salmonella choleraesuis (strain SC-B67)

Sub-pathway: lipid IV(A) from (3R)-3-hydroxytetradecanoyl-[acyl-carrier-protein] and UDP-N-acetyl-alpha-D-glucosamine
Step 1 of 6: Acyl-[acyl-carrier-protein]--UDP-N-acetylglucosamine O-acyltransferase, gene lpxA (SCH_0228), UniProt Q57T27, EC 2.3.1.129
  a (3R)-hydroxyacyl-[ACP] + UDP-N-acetyl-alpha-D-glucosamine = a UDP-3-O-[(3R)-3-hydroxyacyl]-N-acetyl-alpha-D-glucosamine + holo-[ACP] [RHEA:67812]
  Location: Cytoplasm
  Evidence for the pathway: by sequence model
Step 2 of 6: UDP-3-O-acyl-N-acetylglucosamine deacetylase, gene lpxC (SCH_0131), UniProt Q57TC4, EC 3.5.1.108
  a UDP-3-O-[(3R)-3-hydroxyacyl]-N-acetyl-alpha-D-glucosamine + H2O = a UDP-3-O-[(3R)-3-hydroxyacyl]-alpha-D-glucosamine + acetate [RHEA:67816]
  Cofactors: Zn(2+)
  Function: Catalyzes the hydrolysis of UDP-3-O-myristoyl-N-acetylglucosamine to form UDP-3-O-myristoylglucosamine and acetate, the committed step in lipid A biosynthesis.
  Evidence for the pathway: by sequence model
Step 3 of 6: UDP-3-O-(3-hydroxymyristoyl)glucosamine N-acyltransferase, gene lpxD (SCH_0226), UniProt Q57T29, EC 2.3.1.191
  a UDP-3-O-[(3R)-3-hydroxyacyl]-alpha-D-glucosamine + a (3R)-hydroxyacyl-[ACP] = a UDP-2-N,3-O-bis[(3R)-3-hydroxyacyl]-alpha-D-glucosamine + holo-[ACP] + H(+) [RHEA:53836]
  UDP-3-O-[(3R)-3-hydroxytetradecanoyl]-alpha-D-glucosamine + (3R)-hydroxytetradecanoyl-[ACP] = UDP-2-N,3-O-bis[(3R)-3-hydroxytetradecanoyl]-alpha-D-glucosamine + holo-[ACP] + H(+) [RHEA:17817]
  Evidence for the pathway: by sequence model
Step 4 of 6: UDP-2,3-diacylglucosamine hydrolase, gene lpxH (SCH_0574), UniProt Q57S31, EC 3.6.1.54
  UDP-2-N,3-O-bis[(3R)-3-hydroxytetradecanoyl]-alpha-D-glucosamine + H2O = 2-N,3-O-bis[(3R)-3-hydroxytetradecanoyl]-alpha-D-glucosaminyl 1-phosphate + UMP + 2 H(+) [RHEA:25213]
  Cofactors: Mn(2+)
  Location: Cell inner membrane; Peripheral membrane protein; Cytoplasmic side
  Evidence for the pathway: by sequence model
Step 5 of 6: Lipid-A-disaccharide synthase, gene lpxB (SCH_0229), UniProt Q57T26, EC 2.4.1.182
  2-N,3-O-bis[(3R)-3-hydroxytetradecanoyl]-alpha-D-glucosaminyl 1-phosphate + UDP-2-N,3-O-bis[(3R)-3-hydroxytetradecanoyl]-alpha-D-glucosamine = lipid A disaccharide (E. coli) + UDP + H(+) [RHEA:22668]
  a lipid X + a UDP-2-N,3-O-bis[(3R)-3-hydroxyacyl]-alpha-D-glucosamine = a lipid A disaccharide + UDP + H(+) [RHEA:67828]
  Evidence for the pathway: by sequence model
Step 6 of 6: Tetraacyldisaccharide 4'-kinase, gene lpxK (SCH_0942), UniProt Q57R13, EC 2.7.1.130
  a lipid A disaccharide + ATP = a lipid IVA + ADP + H(+) [RHEA:67840]
  Evidence for the pathway: by sequence model

Pathway: lipid IV(A) biosynthesis (glycolipid biosynthesis) in Salmonella choleraesuis (strain SC-B67).
